Ortholog: riboflavin transporter 2
KEGG ortholog K14620
Symbol: SLC52A3, RFT2

Pathways:
* Vitamin digestion and absorption (map04977)

Diseases:
* Infantile progressive bulbar palsy (H00841)
* Brown-Vialetto-Van Laere syndrome (H01903)

Functional classification:
* KEGG Orthology (KO) > Brite Hierarchies > Protein families: signaling and cellular processes > Transporters
* Transporters > Solute carrier family (SLC) > SLC52: Riboflavin transporter

Genes in model organisms:
* Homo sapiens (human): SLC52A3
* Mus musculus (house mouse): Slc52a3
* Drosophila melanogaster (fruit fly): Rift
* Caenorhabditis elegans (nematode): rft-2, rft-1
* Rattus norvegicus (rat): Slc52a3
* Danio rerio (zebrafish): slc52a3-2b, slc52a3-2a, slc52a3-1

Cross-references:
* GO: 0032217
* TC: 2.A.125.1.2 2.A.125.1.5

References:
* Long L et al. SLC52A3 expression is activated by NF-kappaB p65/Rel-B and serves as a prognostic biomarker in esophageal cancer. Cell Mol Life Sci 75:2643-2661 (2018) doi:10.1007/s00018-018-2757-4
* Fujimura M et al. Functional characteristics of the human ortholog of riboflavin transporter 2 and riboflavin-responsive expression of its rat ortholog in the small intestine indicate its involvement in riboflavin absorption. J Nutr 140:1722-7 (2010) doi:10.3945/jn.110.128330
